Enterobactin biosynthesis in Klebsiella pneumoniae subsp. pneumoniae (strain ATCC 700721 / MGH 78578)

Class: Siderophore biosynthesis

Member: Proofreading thioesterase EntH, gene entH (KPN78578_06040), UniProt A6T644, EC 3.1.2.-
  Location: Cytoplasm
  Function: Required for optimal enterobactin synthesis. Acts as a proofreading enzyme that prevents EntB misacylation by hydrolyzing the thioester bound existing between EntB and wrongly charged molecules (By similarity).
